# PKD2-FPC complex (Polycystin-2, PKD2, UniProt Q13563)

Organism: Homo sapiens

## Function
Functions as a calcium permeable cation channel. PKD1 and PKD2 may function through a common signaling pathway that is necessary for normal tubulogenesis